Organism: Homo sapiens
Source: CORUM
Cell line: in vitro
Purification: electron microscopy
Reference: PMID 38898050

Subunits (1):
- GPRC5D (G protein-coupled receptor class C group 5 member D): G-protein coupled receptor family C group 5 member D; 2 copies

Complex: GPRC5D homodimer
GPRC5D is an atypical Class C orphan G protein-coupled receptor (PMID: 38898050).
Functions: G protein-coupled receptor signaling pathway
Disease: The high expression of GPRC5D on the surface of multiple myeloma cells has rendered it an attractive target for therapeutic interventions, including monoclonal antibodies, CAR-T cells, and T-cell (PMID: 38898050).
Drugs: Talquetamab is a bispecific antibody targeting GPRC5D and CD3, for the treatment of relapsed or refractory multiple (PMID: 38898050).
